Reaction: CDPabequose:D-mannosyl-L-rhamnosyl-D-galactose-1-diphospholipid D-abequosyltransferase
KEGG reaction R04581

## Equation
CDP-abequose + alpha-D-Mannosyl-(1->4)-alpha-L-rhamnosyl-(1->3)-alpha-D-galactosyl-diphosphoundecaprenol <=> CDP + alpha-D-Abequosyl-(1->3)-alpha-D-mannosyl-(1->4)-alpha-L-rhamnosyl-(1->3)-alpha-D-galactosyl-diphosphoundecaprenol

## Compounds
* CDP (C00112, C9H15N3O11P2)
* CDP-abequose (C01788, C15H25N3O14P2)
* alpha-D-Mannosyl-(1->4)-alpha-L-rhamnosyl-(1->3)-alpha-D-galactosyl-diphosphoundecaprenol (C04724, C73H122O21P2)
* alpha-D-Abequosyl-(1->3)-alpha-D-mannosyl-(1->4)-alpha-L-rhamnosyl-(1->3)-alpha-D-galactosyl-diphosphoundecaprenol (C04808, C79H132O24P2)

## Substrate-product pairs
* CDP / CDP-abequose (RC00005)
* alpha-D-Mannosyl-(1->4)-alpha-L-rhamnosyl-(1->3)-alpha-D-galactosyl-diphosphoundecaprenol / alpha-D-Abequosyl-(1->3)-alpha-D-mannosyl-(1->4)-alpha-L-rhamnosyl-(1->3)-alpha-D-galactosyl-diphosphoundecaprenol (RC00049)

## Enzymes
* CDP-abequose:alpha-D-Man-(1->4)-alpha-L-Rha-(1->3)-alpha-D-Gal-PP-Und alpha-1,3-abequosyltransferase (EC 2.4.1.60)

## Cross-references
* RHEA: 34186
